Relations of Homo sapiens PNPT1P1 in Comparative Toxicogenomics Database, through Pathway Commons

PNPT1P1 is affected by 17beta-estradiol [PMID 36828454]; bisphenol A [PMID 36828454]; zearalenone [PMID 36828454].